HSF1: pathway-derived functional interactions
Reactome functional interaction network. Organism: Homo sapiens.

- HSF1 acts on [expression control, same complex, shared input] HSP90AA1, HSP90AB1, HSPA1B, HSPA8.
- HSF1 acts on [expression control, shared input] DNAJA1.
- HSF1 acts on [expression control] ADAMTS3, AJUBA, ASH2L, BRCA1, CHORDC1, FBXO31, HES7, HSPA6, IL32, KHDC4, NUTF2, PCK2, PKLR, PNN, POLG, PRMT5, SLC40A1, TIA1, TRA2B, TRIM41, UBAP2L, UBE2B, USPL1, VRK3, ZNF337, ZNF460, ZNF473, ZNF587, ZNF805.
- HSF1 is acted on by [activation, same complex, shared input] RPA1, RPA2, RPA3.
- HSF1 is acted on by [activation] EEF1A1, RPS19BP1.
- HSF1 is acted on by [catalysis] AKT1S1, CAMK2A, CAMK2B, CAMK2D, CAMK2G, CREBBP, EP300, GSK3B, MAPK1, MAPK3, MAPKAPK2, MLST8, MTOR, RPTOR.
- HSF1 is acted on by [expression control] TAF1.
- HSF1 is functionally linked, without direction, to [same complex, shared input] ARL13B, ATF5, CETN1, CFTR, DNAJB1, FKBP4, IFT88, PARK7, PCNT, PTGES3, RPS27A, SIRT1, UBA52, UBB, UBC.
- HSF1 is functionally linked, without direction, to [same complex] HDAC6, VCP.
- HSF1 is inhibited by (-) [inhibition, same complex, shared input] HSBP1, YWHAE.
- HSF1 is inhibited by (-) [inhibition] CCAR2.